Erythritol degradation in Brucella suis biovar 1 (strain 1330)

Class: Carbohydrate metabolism

Member: L-erythrulose-1-phosphate isomerase, gene eryH (BRA0869), UniProt Q8FVH2, EC 5.3.1.33
  L-erythrulose 1-phosphate = D-erythrulose 4-phosphate [RHEA:49588]
  Location: Cytoplasm
  Function: Catalyzes the isomerization of D-erythrulose-4P to L-erythrulose-1P.
  Evidence for the pathway: by similarity
